A mathematical model

Component Clb2
  values: Clb2 = 0.184, epsilon = 0.5, Jm = 10, ks_clb = 0.015 first order rate constant
  d(Clb2)/dtime = ks_clb * (epsilon + Mcm_a) * M / (1 + M / Jm) + kmih * PClb2 + kdiss * Trim + (kd_sic + kd_sic_1 * Cln + kd_sic_2 * Clb2) * Trim - ((kd_clb_1 + kd_clb_2 * Cdh1_a + kd_clb_3 * Cdc20_a) * Clb2 + kswe * Clb2 + kass * Sic1 * Clb2)
Component PClb2
  values: PClb2 = 0
  d(PClb2)/dtime = kswe * Clb2 + kdiss * PTrim + (kd_sic + kd_sic_1 * Cln + kd_sic_2 * Clb2) * PTrim - ((kd_clb_1 + kd_clb_2 * Cdh1_a + kd_clb_3 * Cdc20_a) * PClb2 + kmih * PClb2 + kass * Sic1 * PClb2)
Component Trim
  values: Trim = 0.084
  d(Trim)/dtime = kass * Sic1 * Clb2 + kmih * PTrim - (kdiss * Trim + (kd_sic + kd_sic_1 * Cln + kd_sic_2 * Clb2) * Trim + (kd_clb_1 + kd_clb_2 * Cdh1_a + kd_clb_3 * Cdc20_a) * Trim + kswe * Trim)
Component PTrim
  values: PTrim = 0
  d(PTrim)/dtime = kswe * Trim + kass * Sic1 * PClb2 - (kdiss * PTrim + (kd_sic + kd_sic_1 * Cln + kd_sic_2 * Clb2) * PTrim + (kd_clb_1 + kd_clb_2 * Cdh1_a + kd_clb_3 * Cdc20_a) * PTrim + kmih * PTrim)
Component Mcm_a
  values: Mcm_a = 0.933, Ji_mcm = 0.1, Ja_mcm = 0.1, ki_mcm = 0.15 first order rate constant, ka_mcm = 1 first order rate constant
  d(Mcm_a)/dtime = (-ki_mcm) * Mcm_a / (Ji_mcm + Mcm_a) + ka_mcm * Mcm * Clb2 / (Ja_mcm + Mcm)
Component Sic1
  values: Sic1 = 0.003, ks_sic = 0.1 first order rate constant
  d(Sic1)/dtime = ks_sic + kdiss * (PTrim + Trim) + (kd_clb_1 + kd_clb_2 * Cdh1_a + kd_clb_3 * Cdc20_a) * (PTrim + Trim) - ((kd_sic + kd_sic_1 * Cln + kd_sic_2 * Clb2) * Sic1 + kass * Sic1 * (Clb2 + PClb2))
Component Mih1_a
  values: Mih1_a = 0.808, Ji_mih = 0.1, Ja_mih = 0.1, Vi_mih = 0.3 first order rate constant, Va_mih = 1 first order rate constant
  d(Mih1_a)/dtime = (-Vi_mih) * Mih1_a / (Ji_mih + Mih1_a) + Va_mih * Clb2 * Mih1 / (Ja_mih + Mih1)
Component IE_a
  values: IE_a = 0.522, Ji_ie = 0.01, Ja_ie = 0.01, ki_ie = 0.04 first order rate constant, ka_ie = 0.1 first order rate constant
  d(IE_a)/dtime = (-ki_ie) * IE_a / (Ji_ie + IE_a) + ka_ie * Clb2 * IE / (Ja_ie + IE)
Component Cdc20_a
  values: Cdc20_a = 1.438
  d(Cdc20_a)/dtime = ka_cdc20 * IE_a * Cdc20 / (Ja_cdc20 + Cdc20) - (ki_cdc20 * Cdc20_a / (Ji_cdc20 + Cdc20_a) + kd_cdc20 * Cdc20_a)
Component Cdc20
  values: Cdc20 = 1.172, ks_cdc20_1 = 0.005 first order rate constant, ks_cdc20_2 = 0.3 first order rate constant, Js_cdc20 = 0.3
  d(Cdc20)/dtime = ks_cdc20_1 + ks_cdc20_2 * Clb2^4 / (Js_cdc20^4 + Clb2^4) + ki_cdc20 * Cdc20_a / (Ji_cdc20 + Cdc20_a) - (ka_cdc20 * IE_a * Cdc20 / (Ja_cdc20 + Cdc20) + kd_cdc20 * Cdc20)
Component Cdh1_a
  values: Cdh1_a = 0.993, Ji_cdh = 0.01, Ja_cdh = 0.01, ki_cdh = 35 first order rate constant, ka_cdh_1 = 1 first order rate constant, ki_cdh_1 = 2 first order rate constant, ka_cdh_2 = 10 first order rate constant
  d(Cdh1_a)/dtime = (-(ki_cdh * Clb2 + ki_cdh_1 * Cln)) * Cdh1_a / (Ji_cdh + Cdh1_a) + (ka_cdh_1 + ka_cdh_2 * Cdc20_a) * Cdh1 / (Ja_cdh + Cdh1)
Component Cln
  values: Cln = 0.054, ks_cln = 0.1 first order rate constant, kd_cln = 0.1 first order rate constant
  d(Cln)/dtime = ks_cln * SBF_a - kd_cln * Cln
Component SBF_a
  values: SBF_a = 0.124, Ji_sbf = 0.01, Ja_sbf = 0.01, ki_sbf_1 = 1 first order rate constant, ka_sbf_1 = 1 first order rate constant, ki_sbf_2 = 2 first order rate constant, ka_sbf_2 = 0 first order rate constant
  d(SBF_a)/dtime = (-(ki_sbf_1 + ki_sbf_2 * Clb2)) * SBF_a / (Ji_sbf + SBF_a) + (ka_sbf_1 * M + ka_sbf_2 * Cln) * SBF / (Ja_sbf + SBF)
Component Swe1
  values: Swe1 = 0, ks_swe = 0.0025 first order rate constant, ks_sweC = 0 first order rate constant
  d(Swe1)/dtime = ks_swe * SBF_a + ks_sweC + khsl1r * Swe1M + Va_wee * PSwe1 / (Ja_wee + PSwe1) - (khsl1 * BUD * Swe1 + Vi_wee * Clb2 * Swe1 / (Ji_wee + Swe1) + kd_swe_1 * Swe1)
Component PSwe1
  values: PSwe1 = 0
  d(PSwe1)/dtime = khsl1r * PSwe1M + Vi_wee * Swe1 * Clb2 / (Ji_wee + Swe1) - (khsl1 * BUD * PSwe1 + Va_wee * PSwe1 / (Ja_wee + PSwe1) + kd_swe_1 * PSwe1)
Component Swe1M
  values: Swe1M = 0.018
  d(Swe1M)/dtime = khsl1 * BUD * Swe1 + Va_wee * PSwe1M / (Ja_wee + PSwe1M) - (khsl1r * Swe1M + Vi_wee * Clb2 * Swe1M / (Ji_wee + Swe1M) + kd_swe_1 * Swe1M)
Component PSwe1M
  values: PSwe1M = 0.013, kd_swe_2 = 0.05 first order rate constant
  d(PSwe1M)/dtime = khsl1 * BUD * PSwe1 + Vi_wee * Clb2 * Swe1M / (Ji_wee + Swe1M) - (khsl1r * PSwe1M + Va_wee * PSwe1M / (Ja_wee + PSwe1M) + kd_swe_2 * PSwe1M)
Component BE
  values: BE = 0, ks_bud = 0.1 first order rate constant, kd_bud = 0.1 first order rate constant
  d(BE)/dtime = ks_bud * Cln - kd_bud * BE
Component M
  values: M = 0.802, mu = 0.005 first order rate constant
  d(M)/dtime = mu * M
Component IE
  values: IE_total = 1
  IE = IE_total - IE_a
Component Cdh1
  values: Cdh1_total = 1
  Cdh1 = Cdh1_total - Cdh1_a
Component Mih1
  values: Mih1_total = 1
  Mih1 = Mih1_total - Mih1_a
Component Mcm
  values: Mcm_total = 1
  Mcm = Mcm_total - Mcm_a
Component SBF
  values: SBF_total = 1
  SBF = SBF_total - SBF_a
Component Swe1_total
  Swe1_total = Swe1 + PSwe1 + Swe1M + PSwe1M
Component BUD
  BUD = {0 if BE <= 0.6 and Clb2 < 0.2; otherwise 1}
Component kinetic_parameters
  values: Ji_cdc20 = 0.001, Ja_cdc20 = 0.001, ki_cdc20 = 0.25 first order rate constant, kd_cdc20 = 0.1 first order rate constant, ka_cdc20 = 1 first order rate constant, khsl1 = 1 first order rate constant, khsl1r = 0.01 first order rate constant, kd_swe_1 = 0.007 first order rate constant, Ji_wee = 0.05, Ja_wee = 0.05, Vi_wee = 1 first order rate constant, Va_wee = 0.3 first order rate constant, kd_clb_1 = 0.015 first order rate constant, kd_clb_2 = 1 first order rate constant, kd_clb_3 = 0.1 first order rate constant, kass = 300 first order rate constant, kdiss = 0.1 first order rate constant, kd_sic = 0.01 first order rate constant, kd_sic_1 = 1 first order rate constant, kd_sic_2 = 3 first order rate constant, kswe_1 = 2 first order rate constant, kswe_2 = 0.01 first order rate constant, kswe_3 = 0.2 first order rate constant, kmih_1 = 5 first order rate constant, kmih_2 = 0.5 first order rate constant
  kmih = kmih_1 * Mih1_a + kmih_2 * Mih1
  kswe = kswe_1 * Swe1 + kswe_2 * Swe1M + kswe_3 * PSwe1

This is Modelling the Morphogenesis Checkpoint in the Budding Yeast Cell Cycle (CellML model, repository ModelEngineering/ExplorerSB).

Publication: PMID 14691135

This CellML version of the model has been checked in COR and OpenCell and the model runs to replicate the results in the original published paper. The model was checked against the XPP code as there is an inconsistency between the code and the published equation for the variable 'PSwe1'. The units have been checked and they are consistent.
ABSTRACT: The morphogenesis checkpoint in budding yeast delays progression through the cell cycle in response to stimuli that prevent bud formation. Central to the checkpoint mechanism is Swe1 kinase: normally inactive, its activation halts cell cycle progression in G2. We propose a molecular network for Swe1 control, based on published observations of budding yeast and analogous control signals in fission yeast. The proposed Swe1 network is merged with a model of cyclin-dependent kinase regulation, converted into a set of differential equations and studied by numerical simulation. The simulations accurately reproduce the phenotypes of a dozen checkpoint mutants. Among other predictions, the model attributes a new role to Hsl1, a kinase known to play a role in Swe1 degradation: Hsl1 must also be indirectly responsible for potent inhibition of Swe1 activity. The model supports the idea that the morphogenesis checkpoint, like other checkpoints, raises the cell size threshold for progression from one phase of the cell cycle to the next.
The original paper reference is cited below:
Mathematical model of the morphogenesis checkpoint in budding yeast, Andrea Ciliberto, Bela Novak, and John J. Tyson, 2003, The Journal of Cell Biology , 163, 1243-1254. PubMed ID: 14691135